RHEA:42300: glycerol-3-phosphate acyltransferase (acyl-[acyl-carrier-protein]-transferring)

Enzyme classification: EC 2.3.1.n5, glycerol-3-phosphate acyltransferase (acyl-[acyl-carrier-protein]-transferring)
Equation: a fatty acyl-[ACP] + sn-glycerol 3-phosphate = a 1-acyl-sn-glycero-3-phosphate + holo-[ACP]
Left side:
- a fatty acyl-[ACP]: GENERIC:14125; reactive part O-(S-fatty acylpantetheine-4'-phosphoryl)-L-serine residue (CHEBI:138651)
- sn-glycerol 3-phosphate [sn-glycerol 3-phosphate(2−)]: CHEBI:57597; formula C3H7O6P, charge -2; SMILES O=P([O-])([O-])OC[C@H](O)CO
Right side:
- a 1-acyl-sn-glycero-3-phosphate [1-acyl-sn-glycerol 3-phosphate(2−)]: CHEBI:57970; formula C4H6O7PR, charge -2; SMILES *C(=O)OC[C@@H](O)COP(=O)([O-])[O-]
- holo-[ACP]: GENERIC:9685; reactive part O-(pantetheine-4'-phosphoryl)-L-serine residue (CHEBI:64479)
Reaction SMILES (left to right): *N[C@@H](COP(=O)([O-])OCC(C)(C)[C@@H](O)C(=O)NCCC(=O)NCCSC(*)=O)C(*)=O.O=P([O-])([O-])OC[C@H](O)CO>>*C(=O)OC[C@@H](O)COP(=O)([O-])[O-].*N[C@@H](COP(=O)([O-])OCC(C)(C)[C@@H](O)C(=O)NCCC(=O)NCCS)C(*)=O
Status: approved, chemically balanced.
Cross-references: EcoCyc RXN-10462; MetaCyc RXN-10462; KEGG R09380

Enzymes curated in Swiss-Prot (44 proteins, 43 organisms):
- Cucurbita moschata (Winter crookneck squash) (Cucurbita pepo var. moschata): ATS1, Glycerol-3-phosphate acyltransferase ATS12, chloroplastic (P10349; physiological direction left-to-right; experimental); ATS1, Glycerol-3-phosphate acyltransferase ATS11, chloroplastic (Q9FEQ0; physiological direction left-to-right; experimental)
- Escherichia coli (strain K12): plsY, Probable glycerol-3-phosphate acyltransferase (P60782; experimental; PMID:16949372)
- Escherichia coli (strain 55989 / EAEC): plsY, Glycerol-3-phosphate acyltransferase (B7LGZ5; by sequence model)
- Escherichia coli (strain ATCC 8739 / DSM 1576 / NBRC 3972 / NCIMB 8545 / WDCM 00012 / Crooks): plsY, Glycerol-3-phosphate acyltransferase (B1IRQ7; by sequence model)
- Escherichia coli (strain K12 / DH10B): plsY, Glycerol-3-phosphate acyltransferase (B1XG64; by sequence model)
- Escherichia coli (strain K12 / MC4100 / BW2952): plsY, Glycerol-3-phosphate acyltransferase (C4ZQX6; by sequence model)
- Escherichia coli (strain SE11): plsY, Glycerol-3-phosphate acyltransferase (B6I430; by sequence model)
- Escherichia coli (strain SMS-3-5 / SECEC): plsY, Glycerol-3-phosphate acyltransferase (B1LF51; by sequence model)
- Escherichia coli (strain UTI89 / UPEC): plsY, Glycerol-3-phosphate acyltransferase (Q1R6S2; by sequence model)
- Escherichia coli O127:H6 (strain E2348/69 / EPEC): plsY, Glycerol-3-phosphate acyltransferase (B7UIW7; by sequence model)
- Escherichia coli O139:H28 (strain E24377A / ETEC): plsY, Glycerol-3-phosphate acyltransferase (A7ZRU0; by sequence model)
- Escherichia coli O157:H7: plsY, Glycerol-3-phosphate acyltransferase (P60784; by sequence model)
- Escherichia coli O157:H7 (strain EC4115 / EHEC): plsY, Glycerol-3-phosphate acyltransferase (B5YR99; by sequence model)
- Escherichia coli O17:K52:H18 (strain UMN026 / ExPEC): plsY, Glycerol-3-phosphate acyltransferase (B7ND48; by sequence model)
- Escherichia coli O1:K1 / APEC: plsY, Glycerol-3-phosphate acyltransferase (A1AFY1; by sequence model)
- Escherichia coli O45:K1 (strain S88 / ExPEC): plsY, Glycerol-3-phosphate acyltransferase (B7MAZ5; by sequence model)
- Escherichia coli O6:H1 (strain CFT073 / ATCC 700928 / UPEC): plsY, Glycerol-3-phosphate acyltransferase (P60783; by sequence model)
- Escherichia coli O6:K15:H31 (strain 536 / UPEC): plsY, Glycerol-3-phosphate acyltransferase (Q0TD47; by sequence model)
- Escherichia coli O7:K1 (strain IAI39 / ExPEC): plsY, Glycerol-3-phosphate acyltransferase (B7NJS2; by sequence model)
- Escherichia coli O8 (strain IAI1): plsY, Glycerol-3-phosphate acyltransferase (B7LZK9; by sequence model)
- Escherichia coli O81 (strain ED1a): plsY, Glycerol-3-phosphate acyltransferase (B7N0K9; by sequence model)
- Escherichia coli O9:H4 (strain HS): plsY, Glycerol-3-phosphate acyltransferase (A8A4L4; by sequence model)
- Escherichia fergusonii (strain ATCC 35469 / DSM 13698 / CCUG 18766 / IAM 14443 / JCM 21226 / LMG 7866 / NBRC 102419 / NCTC 12128 / CDC 0568-73): plsY, Glycerol-3-phosphate acyltransferase (B7LQD7; by sequence model)
- Salmonella agona (strain SL483): plsY, Glycerol-3-phosphate acyltransferase (B5F6A3; by sequence model)
- Salmonella arizonae (strain ATCC BAA-731 / CDC346-86 / RSK2980): plsY, Glycerol-3-phosphate acyltransferase (A9MPV6; by sequence model)
- Salmonella choleraesuis (strain SC-B67): plsY, Glycerol-3-phosphate acyltransferase (Q57JQ2; by sequence model)
- Salmonella dublin (strain CT_02021853): plsY, Glycerol-3-phosphate acyltransferase (B5FHU2; by sequence model)
- Salmonella enteritidis PT4 (strain P125109): plsY, Glycerol-3-phosphate acyltransferase (B5QZ43; by sequence model)
- Salmonella gallinarum (strain 287/91 / NCTC 13346): plsY, Glycerol-3-phosphate acyltransferase (B5REG5; by sequence model)
- Salmonella heidelberg (strain SL476): plsY, Glycerol-3-phosphate acyltransferase (B4TI58; by sequence model)
- Salmonella newport (strain SL254): plsY, Glycerol-3-phosphate acyltransferase (B4T677; by sequence model)
- Salmonella paratyphi A (strain AKU_12601): plsY, Glycerol-3-phosphate acyltransferase (B5BG18; by sequence model)
- Salmonella paratyphi A (strain ATCC 9150 / SARB42): plsY, Glycerol-3-phosphate acyltransferase (Q5PC79; by sequence model)
- Salmonella paratyphi B (strain ATCC BAA-1250 / SPB7): plsY, Glycerol-3-phosphate acyltransferase (A9N5Y5; by sequence model)
- Salmonella schwarzengrund (strain CVM19633): plsY, Glycerol-3-phosphate acyltransferase (B4TVU1; by sequence model)
- Salmonella typhi: plsY, Glycerol-3-phosphate acyltransferase (P67162; by sequence model)
- Salmonella typhimurium (strain LT2 / SGSC1412 / ATCC 700720): plsY, Glycerol-3-phosphate acyltransferase (P67161; by sequence model)
- Shigella boydii serotype 18 (strain CDC 3083-94 / BS512): plsY, Glycerol-3-phosphate acyltransferase (B2U1G3; by sequence model)
- Shigella boydii serotype 4 (strain Sb227): plsY, Glycerol-3-phosphate acyltransferase (Q31WX6; by sequence model)
- Shigella dysenteriae serotype 1 (strain Sd197): plsY, Glycerol-3-phosphate acyltransferase (Q32BQ6; by sequence model)
- Shigella flexneri: plsY, Glycerol-3-phosphate acyltransferase (P59252; by sequence model)
- Shigella flexneri serotype 5b (strain 8401): plsY, Glycerol-3-phosphate acyltransferase (Q0T0K4; by sequence model)
- Shigella sonnei (strain Ss046): plsY, Glycerol-3-phosphate acyltransferase (Q3YXI3; by sequence model)

Literature: PMID:16949372, PMID:17645809
